MNXR155471: reaction in the MetaNetX namespace

Reaction: Diacetylchitobiose (MNXM1092758) [side 1] + phosphoenolpyruvate (MNXM73) [side 2] = pyruvate (MNXM23) [side 2] + diacetylchitobiose-6'-phosphate (MNXM726813) [side 2]
Not balanced or not checked. Transport between compartments.
Compounds:
- Diacetylchitobiose (MNXM1092758; biggM:dachi)
- phosphoenolpyruvate (MNXM73; chebi:58702), C3H2O6P, charge -3, SMILES C=C(OP(=O)([O-])[O-])C(=O)[O-]
- pyruvate (MNXM23; chebi:15361), C3H3O3, charge -1, SMILES CC(=O)C(=O)[O-]
- diacetylchitobiose-6'-phosphate (MNXM726813; chebi:64883), C16H27N2O14P, charge -2, SMILES CC(=O)N[C@H]1[C@H](O[C@H]2[C@H](O)[C@@H](NC(C)=O)C(O)O[C@@H]2CO)O[C@H](COP(=O)([O-])[O-])[C@@H](O)[C@@H]1O

The same reaction in each source database:
- BiGG DACHpts: Diacetylchitobiose-6-phosphate [cytosol] + Pyruvate [cytosol] = Phosphoenolpyruvate [cytosol] + Diacetylchitobiose [extracellular]
